Pathway figure: Pathway analysis
Paper: Metabolic Phenotyping Reveals a Lipid Mediator Response to Ionizing Radiation. Evagelia C. Laiakis, et al. J Proteome Res. 2014 Sep 5;13(9):4143-4154. PMC4156265, F5
Candidate Homo sapiens genes, from OCR of the figure and alias matching: LOX, PGF, PGD, LTB, PGC

Caption: Pathway analysis. Diet-derived omega-6 linoleic acid (LA) and omega-3 alpha-linolenic acid (ALA) are transformed into longer chains PUFAs by the sequential action of desaturases and elongases. PUFAs can be found in blood as unesterified fatty acids, esterified to phospholipids, or converted into the oxygenated metabolites oxylipins. (A, B) The activities of COX, LOX, and CYP450 enzymes catalyze the formation of hundreds of oxylipins species with different biological activities starting from the omega-6 PUFAs precursors (A) and the omega-3 PUFAs (B). The irradiated mice had marked alterations in the LOX, COX, and CYP450 pathways, resulting in the increase of omega-6 oxylipins (red) and decrease of omega-3 oxylipins (green).
